MNXR171116: reaction in the MetaNetX namespace

Reaction: N-terminal N,N-dimethyl-glycyl-L-lysyl-L-glutamyl-[protein] + S-adenosyl-L-methionine = N-terminal N,N,N-trimethyl-glycyl-L-lysyl-L-glutamyl-[protein] + S-adenosyl-L-homocysteine
Not balanced or not checked.

The same reaction in each source database:
- Rhea 58452: N-terminal N,N-dimethyl-glycyl-L-lysyl-L-glutamyl-[protein] + S-adenosyl-L-methionine = N-terminal N,N,N-trimethyl-glycyl-L-lysyl-L-glutamyl-[protein] + S-adenosyl-L-homocysteine + H(+)
